Camidanlumab (USAN)
KEGG drug D11324

Properties
Formula: C6398H9946N1714O1992S42
Exact mass: 144005.7935
Mol weight: 144094.53
Type: Peptide Monoclonal antibody
Sequence: (Heavy chain) QVQLVQSGAE VKKPGSSVKV SCKASGGTFS RYIINWVRQA PGQGLEWMGR IIPILGVENY AQKFQGRVTI TADKSTSTAY MELSSLRSED TAVYYCARKD WFDYWGQGTL VTVSSASTKG PSVFPLAPSS KSTSGGTAAL GCLVKDYFPE PVTVSWNSGA LTSGVHTFPA VLQSSGLYSL SSVVTVPSSS LGTQTYICNV NHKPSNTKVD KRVEPKSCDK THTCPPCPAP ELLGGPSVFL FPPKPKDTLM ISRTPEVTCV VVDVSHEDPE VKFNWYVDGV EVHNAKTKPR EEQYNSTYRV VSVLTVLHQD WLNGKEYKCK VSNKALPAPI EKTISKAKGQ PREPQVYTLP PSREEMTKNQ VSLTCLVKGF YPSDIAVEWE SNGQPENNYK TTPPVLDSDG SFFLYSKLTV DKSRWQQGNV FSCSVMHEAL HNHYTQKSLS LSPGK (Light chain) EIVLTQSPGT LSLSPGERAT LSCRASQSVS SYLAWYQQKP GQAPRLLIYG ASSRATGIPD RFSGSGSGTD FTLTISRLEP EDFAVYYCQQ YGSSPLTFGG GTKVEIKRTV AAPSVFIFPP SDEQLKSGTA SVVCLLNNFY PREAKVQWKV DNALQSGNSQ ESVTEQDSKD STYSLSSTLT LSKADYEKHK VYACEVTHQG LSSPVTKSFN RGEC (Disulfide bridge: H22-H96, H142-H198, H218-L-214, H224-H'224, H227-H'227, H259-H319, H365-H423, H'22-H'96, H'142-H'198, H'218-L'214, H'259-H'319, H'365-H'423, L23-L88 L134-L194, L'23-L'88, L'134-L'194)

Efficacy
Antineoplasitc, Anti-IL-2 receptor alpha antibody

Targets
IL2RA (CD25)

Pathways of the targets
Cytokine-cytokine receptor interaction (hsa04060)
Hematopoietic cell lineage (hsa04640)

Classification
Target-based classification of drugs > Cytokines and receptors > Cytokine receptors > Interleukin receptors > IL2RA (CD25)

Comment
Treatment of hematologic cancers

Cross-references
CAS: 921618-45-3
PubChem: 384585302
